Pathway: L-alanine degradation via transaminase pathway
Organism: Saccharomyces cerevisiae (strain ATCC 204508 / S288c) (Baker's yeast)

Class: Amino-acid degradation

Sub-pathway: pyruvate from L-alanine
Step 1 of 1: Alanine aminotransferase, mitochondrial, gene ALT1 (YLR089C), UniProt P52893, EC 2.6.1.2
  L-alanine + 2-oxoglutarate <=> pyruvate + L-glutamate [RHEA:19453] PMID:19396236
  Cofactors: pyridoxal 5'-phosphate
  Location: Mitochondrion matrix
  Function: Alanine aminotransferase involved in both alanine biosynthesis and utilization. Under respiratory conditions, constitutes the sole pathway for alanine biosynthesis and catabolism. Under fermentative conditions, it plays a catabolic role and alanine is mainly synthesized through an alternative pathway.
  Evidence for the pathway: curator inference (PMID:9169871)
